Phospholipid metabolism in Actinobacillus pleuropneumoniae serotype 3 (strain JL03)

Class: Lipid metabolism

Member: Glycerol-3-phosphate acyltransferase, gene plsY (APJL_1359), UniProt B0BQT0, EC 2.3.1.275
  an acyl phosphate + sn-glycerol 3-phosphate = a 1-acyl-sn-glycero-3-phosphate + phosphate [RHEA:34075]
  Location: Cell inner membrane; Multi-pass membrane protein
  Function: Catalyzes the transfer of an acyl group from acyl-phosphate (acyl-PO(4)) to glycerol-3-phosphate (G3P) to form lysophosphatidic acid (LPA). This enzyme utilizes acyl-phosphate as fatty acyl donor, but not acyl-CoA or acyl-ACP.
  Evidence for the pathway: by sequence model
